# Avenastenone
KEGG compound C22123

[Properties]
  Formula: C29H46O
  Exact mass: 410.3549
  Mol weight: 410.6749

[Reactions]
  4alpha-Carboxy-stigmasta-7,24(24(1))-dien-3beta-ol + NAD+ <=> Avenastenone + NADH + CO2 + H+ (R12376, EC 1.1.1.418)
  Avenastenone + NADPH + H+ <=> Delta7-Avenasterol + NADP+ (R12401, EC 1.1.1.270)

[Pathways]
  Steroid biosynthesis (map00100)
  Metabolic pathways (map01100)
  Biosynthesis of secondary metabolites (map01110)

[Modules]
  Phytosterol biosynthesis, squalene 2,3-epoxide => campesterol/sitosterol (M00917)

[Cross-references]
  PubChem: 405226315
  ChEBI: 182502
